histamine trifluoromethyl-toluidide
Mus musculus, Comparative Toxicogenomics Database, MeSH C087869

Histamine trifluoromethyl-toluidide results in increased activity of protein:
- Creb1, Hrh1 (PMID 18508907)

Histamine trifluoromethyl-toluidide results in increased phosphorylation of protein:
- Camk1 (PMID 18508907)

Interactions in context:
- W 7 inhibits the reaction [histamine trifluoromethyl-toluidide results in increased activity of CREB1 protein] (PMID 18508907)
- 1,2-bis(2-aminophenoxy)ethane N,N,N',N'-tetraacetic acid acetoxymethyl ester inhibits the reaction [histamine trifluoromethyl-toluidide results in increased activity of HRH1 protein] (PMID 18508907)
- Terfenadine inhibits the reaction [histamine trifluoromethyl-toluidide results in increased activity of HRH1 protein] (PMID 18508907)
- W 7 inhibits the reaction [histamine trifluoromethyl-toluidide results in increased activity of HRH1 protein] (PMID 18508907)
